RPL36: innate immunity interactions
Curated in InnateDB. Organism: Homo sapiens.

APP interacts with RPL36 (physical association). protein array, PMID 21832049
RNF2 interacts with RPL36 (physical association). anti bait coimmunoprecipitation, epithelial cell, prostate gland, PMID 24457600; affinity chromatography technology, PMID 24457600